# Epithelial discoidin domain-containing receptor 1 (gene DDR1, UniProt Q08345, HMDBP01146, locus 6p21.3); also called CD167 antigen-like family member A, CD167a antigen, Cell adhesion kinase, Discoidin receptor tyrosine kinase, Epithelial discoidin domain receptor 1, HGK2, MCK-10, Mammary carcinoma kinase 10, Protein-tyrosine kinase 3A, Protein-tyrosine kinase RTK-6, TRK E, Tyrosine kinase DDR, Tyrosine-protein kinase CAK

Organism: Homo sapiens
Type: enzyme
EC: 2.7.10.1
Location: Single-pass type I membrane protein; Isoform 4:Membrane
General function: Involved in cell adhesion
Specific function: May be involved in cell-cell interactions and recognition
Domains: Pkinase_Tyr (PF07714), F5_F8_type_C (PF00754)

## Associated metabolites
Adenosine triphosphate; ADP; N-desmethylimatinib (PMID 15972446, 15994946, 16168515, 16298518, 16401709)

## Gene Ontology
Component: integral to plasma membrane; membrane; integral to membrane; intrinsic to membrane; membrane part; cell part
Function: binding; protein kinase activity; protein tyrosine kinase activity; transmembrane receptor protein tyrosine kinase activity; adenyl ribonucleotide binding; nucleoside binding; purine nucleoside binding; kinase activity; transferase activity, transferring phosphorus-containing groups; transferase activity; adenyl nucleotide binding; atp binding; protein binding; catalytic activity
Process: enzyme linked receptor protein signaling pathway; transmembrane receptor protein tyrosine kinase signaling pathway; peptidyl-tyrosine phosphorylation; regulation of growth; regulation of cell growth; cell adhesion; metabolic process; protein amino acid phosphorylation; cellular metabolic process; phosphorylation; cell surface receptor linked signaling pathway; signaling pathway; signaling; cellular process; phosphate metabolic process; phosphorus metabolic process; biological regulation; regulation of biological process

## References
PMID 14574404, PMID 14702039, PMID 15489334, PMID 19369195, PMID 18083107, PMID 17344846, PMID 8226977, PMID 8390675, PMID 7848919, PMID 8302582, PMID 8977099, PMID 8796349, PMID 8622863, PMID 18593464, PMID 16702430, PMID 7845687, PMID 7834423, PMID 8247543, PMID 18190796